EC 1.13.11.27: 4-hydroxyphenylpyruvate dioxygenase (BRENDA) (part 3 of 9)
Reaction: 4-hydroxyphenylpyruvate + O2 = homogentisate + CO2

Inhibitors (-):
- [1-tert-butyl-3-(2,4-dichlorophenyl)-5-hydroxy-1H-pyrazol-4-yl][2-chloro-4-(methylsulfonyl)phenyl]methanone, no significant inhibition up to 0.02 mM; Rattus norvegicus [Yang 2004]
- design, synthesis and herbicidal activity of quinazoline-2,4-diones as 4-hydroxyphenylpyruvate dioxygenase inhibitors with high herbicidal activity and improved cropselectivity, molecular dynamics simulations, structure-activity relationships, overview. Evaluation of herbicidal activity against against Echinochloa crus-galli, Setaria faberii, Digitaria sanguinalis, Amaranthus retroflexus, Eclipta prostrata, and Abutilon juncea; Arabidopsis thaliana [Wang 2015b]
- design, synthesis, and herbicidal activity of triketone-quinoline hybrids as 4-hydroxyphenylpyruvate dioxygenase inhibitors, overview. Computational modeling and CoMSIA analysis; Arabidopsis thaliana [Wang 2015a]
- efficient one-pot synthesis of 2-(aryloxyacetyl)cyclohexane-1,3-diones as herbicidal 4-hydroxyphenylpyruvate dioxygenase inhibitors, overview; Arabidopsis thaliana [Wang 2016]
- enzyme inhibition mechanisms and binding structures, molecular docking study, overview; Arabidopsis thaliana, Rattus norvegicus [Silva 2015]
- high-throughput screening of 4-hydroxyphenylpyruvate dioxygenase inhibitors; Arabidopsis thaliana [Rocaboy-Faquet 2014]
- hydrophobicity-oriented drug design strategy based on the interactions between HPPD and the commercial drug NTBC to idientify inhibitors; Homo sapiens [Ndikuryayo 2019]
- inhibition mechanism of enzyme HPPD, detailed overview; Arabidopsis thaliana, Homo sapiens, Paracoccidioides brasiliensis, Pseudomonas fluorescens, Streptomyces avermitilis [Moran 2014]
- neither epoxybenzoaquinone ester nor 2-hydroxy-3-phenyl-3-butenoic acid is an inhibitor; Sus scrofa [Lin 2002]
- not inhibitory at 1 mM: urea, PMSF; Sphingobium sp. [Liu 2020]
- structure-based design of a series of pyrazolone-quinazolone hybrids, as a class of human 4-hydroxyphenylpyruvate dioxygenase inhibitors, synthesis, overview. Molecular modeling indicates that the interaction between the pyrazolone ring and ferrous ion, and the hydrophobic interaction of quinazolone with its surrounding residues, such as Phe347 and Phe364, contribute greatly to the high potency of these inhibitors. Compounds N-(4-methoxyphenyl)-7-nitro-2,1,3-benzoxadiazol-4-amine and 3-(2-bromo-4-methylphenyl)-6-(5-hydroxy-1-methyl-1H-pyrazole-4-carbonyl)-2-methylquinazolin-4(3H)-one can be potentially useful for the treatment of type I tyrosinemia and other diseases with defects in tyrosine degradation; Homo sapiens [Xu 2014]
- synthesis of pyrazole-benzimidazolone hybrids from DNS869 and droperidol, bioevaluation of pyrazole-benzimidazolone hybrids as human 4-hydroxyphenylpyruvate dioxygenase inhibitors, overview; Homo sapiens [Xu 2015]
- the enzyme is molecular target of new families of potent herbicides; Daucus carota [Garcia 1997]
- (2,6-difluoro-4-hydroxyphenyl)pyruvate (competitive, most potent); Pseudomonas sp. [Pascal 1985]
- 1,10-phenanthroline; Gallus gallus [Fellmann 1987]
- 1,10-phenanthroline (0.01 mM, 50% inhibition); Homo sapiens [Lindblad 1977]
- 1,2-dihydroxybenzene (0.019 mM, 50% inhibition, uncompetitive); Pseudomonas sp. [Lindstedt 1982a]
- 1,2-dihydroxybenzene-3,5-disulfonic acid (inhibition is prevented by ascorbate but not reversed by enol-4-hydroxyphenylpyruvate); Pseudomonas sp. [Lindstedt 1982b]
- 1,3-diethyl-5-(5-hydroxy-1,3-dimethyl-1H-pyrazole-4-carbonyl)-1H-benzo[d] imidazol-2(3H)-one; Homo sapiens [Xu 2015]
- 1,3-diethyl-5-(5-hydroxy-1-methyl-1H-pyrazole-4-carbonyl)-1H-benzo[d] imidazol-2(3H)-one; Homo sapiens [Xu 2015]
- 1,4-benzoquinone (0.25 mM, 50% inhibition, competitive); Pseudomonas sp. [Lindstedt 1982a]
- 1,4-dihydroxybenzene (4.7 mM, 50% inhibition); Pseudomonas sp. [Lindstedt 1982a]
- 1-(1,1-dimethylethyl)-5-hydroxy-4-(3-(4-(methoxy)phenyl)-2-methyl-4-(methylsulfonyl)benzoyl)pyrazole (50% inhibition at 7 nM); Arabidopsis thaliana [Yang 2004]
- 1-(1,1-dimethylethyl)-5-hydroxy-4-(3-(4-(methoxy)phenyl)-2-methyl-4-(methylsulfonyl)benzoyl)pyrazole (50% inhibition below 20 nM); Rattus norvegicus [Yang 2004]
- 1-(2'-thenonyl)-3,3,3-trifluoroacetone (0.0049 mM, 50% inhibition); Homo sapiens [Lindblad 1977]
- 1-(2'-thionyl)-3,3,3-trifluoroacetone; Gallus gallus [Fellmann 1987]
- 1-(2-chloropyridin-3-yl)-2-(2-oxo-1,3-oxazolidin-3-yl)ethane-1,2-dione; Arabidopsis thaliana [Fu 2019]
- 1-(furan-2-ylcarbonyl)pyrrolidine-2,5-dione; Arabidopsis thaliana [Fu 2019]
- 1-[(2-fluorophenyl)methyl]-6-(2-hydroxy-4,4-dimethyl-6-oxocyclohex-1-ene-1-carbonyl)-3-(4-methylphenyl)quinazoline-2,4(1H,3H)-dione; Arabidopsis thaliana [Wang 2015b]
- 1-[(2-fluorophenyl)methyl]-6-(2-hydroxy-6-oxocyclohex-1-ene-1-carbonyl)-3-(4-methylphenyl)quinazoline-2,4(1H,3H)-dione; Arabidopsis thaliana [Wang 2015b]
- 1-[(5-methyl-3-phenyl-1,2-oxazol-4-yl)carbonyl]pyrrolidine-2,5-dione; Arabidopsis thaliana [Fu 2019]
- 1-[[3-(2,6-dichlorophenyl)-5-methyl-1,2-oxazol-4-yl]carbonyl]pyrrolidine-2,5-dione; Arabidopsis thaliana [Fu 2019]
- 1-[[3-(2-chloro-6-fluorophenyl)-5-methyl-1,2-oxazol-4-yl]carbonyl]pyrrolidine-2,5-dione; Arabidopsis thaliana [Fu 2019]
- 1-[[3-(2-chlorophenyl)-5-methyl-1,2-oxazol-4-yl]carbonyl]pyrrolidine-2,5-dione; Arabidopsis thaliana [Fu 2019]
- 1-benzyl-5-(5-hydroxy-1-methyl-1H-pyrazole-4-carbonyl)-3-methyl-1H-benzo[d] imidazol-2(3H)-one; Homo sapiens [Xu 2015]
- 1-benzyl-6-(2-hydroxy-4,4-dimethyl-6-oxocyclohex-1-ene-1-carbonyl)-3-(4-methylphenyl)quinazoline-2,4(1H,3H)-dione; Arabidopsis thaliana [Wang 2015b]
- 1-benzyl-6-(2-hydroxy-6-oxocyclohex-1-ene-1-carbonyl)-3-(4-methylphenyl)quinazoline-2,4(1H,3H)-dione (binding mode); Arabidopsis thaliana [Wang 2015b]
- 1-butyl-5-(5-hydroxy-1,3-dimethyl-1H-pyrazole-4-carbonyl)-3-methyl-1H-benzo[d] imidazol-2(3H)-one; Homo sapiens [Xu 2015]
- 1-butyl-5-(5-hydroxy-1-methyl-1H-pyrazole-4-carbonyl)-3-methyl-1H-benzo[d] imidazol-2(3H)-one; Homo sapiens [Xu 2015]
- 1-butyl-6-(2-hydroxy-4,4-dimethyl-6-oxocyclohex-1-ene-1-carbonyl)-3-(4-methylphenyl)quinazoline-2,4(1H,3H)-dione; Arabidopsis thaliana [Wang 2015b]
- 1-butyl-6-(2-hydroxy-6-oxocyclohex-1-ene-1-carbonyl)-3-(4-methylphenyl)quinazoline-2,4(1H,3H)-dione; Arabidopsis thaliana [Wang 2015b]
- 1-cyclopentyl-5-(5-hydroxy-1,3-dimethyl-1H-pyrazole-4-carbonyl)-3-methyl-1H-benzo[d] imidazol-2(3H)-one; Homo sapiens [Xu 2015]
- 1-cyclopentyl-5-(5-hydroxy-1-methyl-1H-pyrazole-4-carbonyl)-3-methyl-1H-benzo[d] imidazol-2(3H)-one; Homo sapiens [Xu 2015]
- 1-cyclopropyl-3-ethyl-5-(5-hydroxy-1-methyl-1H-pyrazole-4-carbonyl)-1H-benzo[d] imidazol-2(3H)-one; Homo sapiens [Xu 2015]
- 1-ethyl-5-(5-hydroxy-1,3-dimethyl-1H-pyrazole-4-carbonyl)-3-methyl-1H-benzo[d] imidazol-2(3H)-one; Homo sapiens [Xu 2015]
- 1-ethyl-5-(5-hydroxy-1,3-dimethyl-1H-pyrazole-4-carbonyl)-3-propyl-1H-benzo[d] imidazol-2(3H)-one; Homo sapiens [Xu 2015]
- 1-ethyl-5-(5-hydroxy-1-methyl-1H-pyrazole-4-carbonyl)-3-methyl-1H-benzo[d] imidazol-2(3H)-one; Homo sapiens [Xu 2015]
- 1-ethyl-5-(5-hydroxy-1-methyl-1H-pyrazole-4-carbonyl)-3-propyl-1H-benzo[d] imidazol-2(3H)-one; Homo sapiens [Xu 2015]
- 1-ethyl-6-(2-hydroxy-4,4-dimethyl-6-oxocyclohex-1-ene-1-carbonyl)-3-(4-methylphenyl)quinazoline-2,4(1H,3H)-dione; Arabidopsis thaliana [Wang 2015b]
- 1-ethyl-6-(2-hydroxy-4-methyl-6-oxocyclohex-1-ene-1-carbonyl)-3-(4-methylphenyl)quinazoline-2,4(1H,3H)-dione; Arabidopsis thaliana [Wang 2015b]
- 1-ethyl-6-(2-hydroxy-6-oxocyclohex-1-ene-1-carbonyl)-3-(4-methylphenyl)quinazoline-2,4(1H,3H)-dione (binding mode); Arabidopsis thaliana [Wang 2015b]
- 1-tert-butyl-3-ethyl-5-(5-hydroxy-1-methyl-1H-pyrazole-4-carbonyl)-1H-benzo[d] imidazol-2(3H)-one; Homo sapiens [Xu 2015]
- 1-tert-butyl-5-(5-hydroxy-1,3-dimethyl-1H-pyrazole-4-carbonyl)-3-methyl-1H-benzo [d] imidazol-2(3H)-one; Homo sapiens [Xu 2015]
- 2,2'-bipyridyl; Gallus gallus [Fellmann 1987]
- 2,2'-bipyridyl (0.32 mM, 50% inhibition); Pseudomonas sp. [Lindstedt 1977]
- 2,2'-bipyridyl (1.8 mM, 50% inhibition); Homo sapiens [Lindblad 1977]
- 2,4-Dihydroxybenzoate (4.2 mM, 50% inhibition, noncompetitive); Pseudomonas sp. [Lindstedt 1982a]
- 2,4-Dihydroxyphenylpyruvate (competitive); Gallus gallus [Fellmann 1987]
- 2,5-Dihydroxybenzoate (2.6 mM, 50% inhibition, noncompetitive); Pseudomonas sp. [Lindstedt 1982a]
- 2,5-dihydroxyphenylacetate (50% inhibition above 10 mM, noncompetitive); Pseudomonas sp. [Lindstedt 1982a]
- 2,5-dihydroxyphenylacetic acid lactone (50% inhibition above 10 mM, competitive); Pseudomonas sp. [Lindstedt 1982a]
- 2,6-difluoro-4-[2-(2-hydroxy-6-oxocyclohex-1-en-1-yl)-2-oxoethoxy]benzonitrile; Arabidopsis thaliana [Wang 2016]
- 2-(2,6-dimethoxyquinoline-3-carbonyl)-3-hydroxycyclohex-2-en-1-one; Arabidopsis thaliana [Wang 2015a]
- 2-(2,7-dimethoxyquinoline-3-carbonyl)-3-hydroxy-6,6-dimethylcyclohex-2-en-1-one; Arabidopsis thaliana [Wang 2015a]
- 2-(2,7-dimethoxyquinoline-3-carbonyl)-3-hydroxycyclohex-2-en-1-one; Arabidopsis thaliana [Wang 2015a]
- 2-(2-chloro-4-methane sulfonylbenzoyl)-1,3-cyclohexanedione (competitive inhibitor); Shewanella oneidensis [Turick 2009]
- 2-(2-chloro-4-methanesulfonylbenzoyl)-1,3-cyclohexanedione; Daucus carota, Zea mays [Garcia 1997, Barta 1996]
- 2-(2-chloro-4-methanesulfonylbenzoyl)-1,3-cyclohexanedione (potent linear competitive inhibitor); Echinochloa crus-galli [Lin 2002]
- 2-(2-chloro-4-methanesulfonylbenzoyl)-1,3-cyclohexanedione (rapid inactivation of the enzyme by the formation of an enzyme-inhibitor complex that dissociates with recovery of enzyme activity); Rattus norvegicus [Ellis 1995]
- 2-(2-ethoxy-5-methylquinoline-3-carbonyl)-3-hydroxycyclohex-2-en-1-one; Arabidopsis thaliana [Wang 2015a]
- 2-(2-nitro-4-(trifluoromethyl)benzoyl)-1,3-cyclohexanedione ((NTBC), binding constant of 937 microM); Arabidopsis thaliana [Purpero 2006]
- 2-(2-nitro-4-chlorobenzoyl)-5-(2-methoxyethyl)cyclohexane-1,3-dione; Zea mays [Barta 1996]
- 2-(2-nitro-4-trifluoromethylbenzoyl)cyclohexane-1,3-dione (NTBC, a commercial HPPD inhibitor in clinical use); Homo sapiens [Xu 2015]
- 2-(5-ethyl-2-methoxyquinoline-3-carbonyl)-3-hydroxy-6,6-dimethylcyclohex-2-en-1-one; Arabidopsis thaliana [Wang 2015a]
- 2-(6-bromo-2-methoxy-5-methylquinoline-3-carbonyl)-3-hydroxy-6,6-dimethylcyclohex-2-en-1-one; Arabidopsis thaliana [Wang 2015a]
- 2-(6-chloro-2-methoxy-5-methylquinoline-3-carbonyl)-3-hydroxy-6,6-dimethylcyclohex-2-en-1-one; Arabidopsis thaliana [Wang 2015a]
- 2-(6-chloro-2-methoxyquinoline-3-carbonyl)-3-hydroxycyclohex-2-en-1-one; Arabidopsis thaliana [Wang 2015a]
- 2-(6-ethyl-2-methoxyquinoline-3-carbonyl)-3-hydroxy-6,6-dimethylcyclohex-2-en-1-one; Arabidopsis thaliana [Wang 2015a]
- 2-(6-fluoro-2-methoxy-5-methylquinoline-3-carbonyl)-3-hydroxy-6,6-dimethylcyclohex-2-en-1-one; Arabidopsis thaliana [Wang 2015a]
- 2-(7-bromo-2-methoxy-6-methylquinoline-3-carbonyl)-3-hydroxy-6,6-dimethylcyclohex-2-en-1-one; Arabidopsis thaliana [Wang 2015a]
- 2-(7-chloro-2-methoxy-6-methylquinoline-3-carbonyl)-3-hydroxy-6,6-dimethylcyclohex-2-en-1-one; Arabidopsis thaliana [Wang 2015a]
- 2-(7-chloro-2-methoxyquinoline-3-carbonyl)-3-hydroxycyclohex-2-en-1-one; Arabidopsis thaliana [Wang 2015a]
- 2-(7-fluoro-2-methoxy-6-methylquinoline-3-carbonyl)-3-hydroxy-6,6-dimethylcyclohex-2-en-1-one; Arabidopsis thaliana [Wang 2015a]
- 2-(8-chloro-2-methoxyquinoline-3-carbonyl)-3-hydroxy-6,6-dimethylcyclohex-2-en-1-one; Arabidopsis thaliana [Wang 2015a]
- 2-(furan-2-ylcarbonyl)-1H-isoindole-1,3(2H)-dione; Arabidopsis thaliana [Fu 2019]
- 2-[(2,3-dichlorophenoxy)acetyl]-3-hydroxycyclohex-2-en-1-one; Arabidopsis thaliana [Wang 2016]
- 2-[(2,4-dibromophenoxy)acetyl]-3-hydroxy-5,5-dimethylcyclohex-2-en-1-one; Arabidopsis thaliana [Wang 2016]
- 2-[(2,4-dibromophenoxy)acetyl]-3-hydroxycyclohex-2-en-1-one; Arabidopsis thaliana [Wang 2016]
- 2-[(2,4-dichlorophenoxy)acetyl]-3-hydroxy-4,4-dimethylcyclohex-2-en-1-one; Arabidopsis thaliana [Wang 2016]
- 2-[(2,4-dichlorophenoxy)acetyl]-3-hydroxy-5,5-dimethylcyclohex-2-en-1-one; Arabidopsis thaliana [Wang 2016]
- 2-[(2,4-dichlorophenoxy)acetyl]-3-hydroxy-5-methylcyclohex-2-en-1-one; Arabidopsis thaliana [Wang 2016]
- 2-[(2,4-dichlorophenoxy)acetyl]-3-hydroxycyclohex-2-en-1-one; Arabidopsis thaliana [Wang 2016]
- 2-[(2,5-dichlorophenoxy)acetyl]-3-hydroxycyclohex-2-en-1-one; Arabidopsis thaliana [Wang 2016]
- 2-[(2,6-dichlorophenoxy)acetyl]-3-hydroxycyclohex-2-en-1-one; Arabidopsis thaliana [Wang 2016]
- 2-[(2-chloro-4-nitrophenoxy)acetyl]-3-hydroxycyclohex-2-en-1-one; Arabidopsis thaliana [Wang 2016]
- 2-[(2-chlorophenoxy)acetyl]-3-hydroxy-5,5-dimethylcyclohex-2-en-1-one; Arabidopsis thaliana [Wang 2016]
- 2-[(2-chlorophenoxy)acetyl]-3-hydroxycyclohex-2-en-1-one; Arabidopsis thaliana [Wang 2016]
- 2-[(2-chlorophenyl)methyl]-5-(5-hydroxy-1-methyl-1H-pyrazole-4-carbonyl)-1H-isoindole-1,3(2H)-dione; Arabidopsis thaliana [BRENDA reference 764949]
- 2-[(3,4-dichlorophenoxy)acetyl]-3-hydroxycyclohex-2-en-1-one; Arabidopsis thaliana [Wang 2016]
- 2-[(3,5-dichlorophenoxy)acetyl]-3-hydroxycyclohex-2-en-1-one; Arabidopsis thaliana [Wang 2016]
- 2-[(3-chlorophenoxy)acetyl]-3-hydroxycyclohex-2-en-1-one; Arabidopsis thaliana [Wang 2016]
- 2-[(3-chlorophenyl)methyl]-5-(5-hydroxy-1-methyl-1H-pyrazole-4-carbonyl)-1H-isoindole-1,3(2H)-dione; Arabidopsis thaliana [BRENDA reference 764949]
- 2-[(4-bromo-2-fluorophenyl)methyl]-5-(5-hydroxy-1-methyl-1H-pyrazole-4-carbonyl)-1H-isoindole-1,3(2H)-dione; Arabidopsis thaliana [BRENDA reference 764949]
- 2-[(4-bromo-2-methylphenoxy)acetyl]-3-hydroxycyclohex-2-en-1-one; Arabidopsis thaliana [Wang 2016]
- 2-[(4-chloro-2-fluorophenoxy)acetyl]-3-hydroxycyclohex-2-en-1-one; Arabidopsis thaliana [Wang 2016]
- 2-[(4-chloro-2-methylphenoxy)acetyl]-3-hydroxy-4,4-dimethylcyclohex-2-en-1-one; Arabidopsis thaliana [Wang 2016]
- 2-[(4-chloro-2-methylphenoxy)acetyl]-3-hydroxy-5,5-dimethylcyclohex-2-en-1-one; Arabidopsis thaliana [Wang 2016]
- 2-[(4-chloro-2-methylphenoxy)acetyl]-3-hydroxy-5-methylcyclohex-2-en-1-one; Arabidopsis thaliana [Wang 2016]
- 2-[(4-chloro-2-methylphenoxy)acetyl]-3-hydroxycyclohex-2-en-1-one; Arabidopsis thaliana [Wang 2016]
- 2-[(4-chlorophenoxy)acetyl]-3-hydroxycyclohex-2-en-1-one; Arabidopsis thaliana [Wang 2016]
- 2-[(4-chlorophenyl)methyl]-5-(5-hydroxy-1-methyl-1H-pyrazole-4-carbonyl)-1H-isoindole-1,3(2H)-dione; Arabidopsis thaliana [BRENDA reference 764949]
- 2-[(4-fluoro-2-methylphenoxy)acetyl]-3-hydroxycyclohex-2-en-1-one; Arabidopsis thaliana [Wang 2016]
- 2-[2-(benzyloxy)-5-methylquinoline-3-carbonyl]-3-hydroxycyclohex-2-en-1-one; Arabidopsis thaliana [Wang 2015a]
- 2-[2-nitro-4-(trifluoromethyl)benzoyl]-1,3-cyclohexanedione; Streptomyces avermitilis [Brownlee 2004]
- 2-[2-nitro-4-(trifluoromethyl)benzoyl]-1,3-cyclohexanedione (herbicide, drug to treat inborn defects of tyrosine catabolism, specifically type I tyrosinemia and alkaptonuria); Pseudomonas fluorescens [He 2009]
- 2-[2-nitro-4-(trifluoromethyl)benzoyl]-1,3-cyclohexanedione (is a selective and efficient herbicide that can be applied as a medicine in a hereditary metabolic disease - tyrosinemia type I); Pseudomonas fluorescens [Molchanov 2009]
- 2-[2-nitro-4-(trifluoromethyl)benzoyl]-1,3-cyclohexanedione (mechanism of binding, enzyme-Fe(II)-inhibitor complex does not oxidize, dissociation rate constant is essentially zero); Streptomyces avermitilis [Kavana 2003]
- 2-[2-nitro-4-(trifluoromethyl)benzoyl]-4,4,6,6-tetramethylcyclohexane-1,3,5-trione (50 nM, 50% inhibition, tight-binding reversible inhibitor, rapid inactivation by the formation of an enzyme-inhibitor complex that dissociates extremely slowly with recovery of enzyme activity); Rattus norvegicus [Ellis 1996]
- 2-[3-[(2,4-dichlorophenyl)methoxy]-2-nitrobenzoyl]-3-hydroxycyclohex-2-en-1-one; Homo sapiens [Ndikuryayo 2019]
- 2-[3-[(2,4-difluorophenyl)methoxy]-2-nitrobenzoyl]-3-hydroxycyclohex-2-en-1-one; Homo sapiens [Ndikuryayo 2019]
- 2-[3-[(3,5-dimethylphenyl)methoxy]-2-nitrobenzoyl]-3-hydroxycyclohex-2-en-1-one; Homo sapiens [Ndikuryayo 2019]
- 2-[3-[(4-bromo-2-fluorophenyl)methoxy]-2-nitrobenzoyl]-3-hydroxycyclohex-2-en-1-one; Homo sapiens [Ndikuryayo 2019]
- 2-[3-[(4-bromophenyl)methoxy]-2-nitrobenzoyl]-3-hydroxycyclohex-2-en-1-one; Homo sapiens [Ndikuryayo 2019]
- 2-[3-[(4-bromophenyl)methoxy]benzoyl]-3-hydroxycyclohex-2-en-1-one; Homo sapiens [Ndikuryayo 2019]
- 2-[[(1-bromonaphthalen-2-yl)oxy]acetyl]-3-hydroxycyclohex-2-en-1-one; Arabidopsis thaliana [Wang 2016]
- 2-[[(5-bromonaphthalen-2-yl)oxy]acetyl]-3-hydroxy-5,5-dimethylcyclohex-2-en-1-one; Arabidopsis thaliana [Wang 2016]
- 2-[[(5-bromonaphthalen-2-yl)oxy]acetyl]-3-hydroxycyclohex-2-en-1-one; Arabidopsis thaliana [Wang 2016]
- 2-[[3-(2,6-dichlorophenyl)-5-methyl-1,2-oxazol-4-yl]carbonyl]-1H-isoindole-1,3(2H)-dione; Arabidopsis thaliana [Fu 2019]
- 2-[[3-(2-chloro-6-fluorophenyl)-5-methyl-1,2-oxazol-4-yl]carbonyl]-1H-isoindole-1,3(2H)-dione; Arabidopsis thaliana [Fu 2019]
- 2-[[3-(2-chlorophenyl)-5-methyl-1,2-oxazol-4-yl]carbonyl]-1H-isoindole-1,3(2H)-dione; Arabidopsis thaliana [Fu 2019]
- 2-[[4-(4-chlorobenzoyl)phenoxy]acetyl]-3-hydroxycyclohex-2-en-1-one; Arabidopsis thaliana [Wang 2016]
- 2-benzyl-5-(5-hydroxy-1-methyl-1H-pyrazole-4-carbonyl)-1H-isoindole-1,3(2H)-dione (showed the highest HPPD inhibitory activity of the compounds tested); Arabidopsis thaliana [BRENDA reference 764949]
- 2-Hydroxybenzaldehyde (competitive); Gallus gallus [Fellmann 1987]
- 2-hydroxyphenylacetate; Homo sapiens [Rundgren 1977b]
- 2-hydroxyphenylacetate (10 mM, 50% inhibition, noncompetitive); Pseudomonas sp. [Lindstedt 1982a]
- 2-hydroxyphenylacetate (product inhibition); Pseudomonas sp. [Rundgren 1983]
- 2-Hydroxyphenylpyruvate (competitive); Gallus gallus [Fellmann 1987]
- 2-mercaptoethanol (10 mM, 65% inhibition); Picrophilus torridus [Frick 2014]
- 2-thienylpyruvate (mechanism-based inhibitor); Sus scrofa [Forbes 1994]
- 3,3,5,5-tetramethyl-2,4,6-trioxocyclohexyl 3-methylbutanoate; Arabidopsis thaliana [Dayan 2009]
- 3,4-dihydroxybenzoate (0.24 mM, 50% inhibition, noncompetitive); Pseudomonas sp. [Lindstedt 1982a]
- 3,4-Dihydroxyphenylacetate (0.75 mM, 50% inhibition, noncompetitive); Pseudomonas sp. [Lindstedt 1982a]
- 3,5-diiodo-4-hydroxyphenylpyruvate (0.25 mM, 50% inhibition, competitive); Pseudomonas sp. [Lindstedt 1982a]
- 3-(2,4-dimethylphenyl)-6-(5-hydroxy-1,3-dimethyl-1H-pyrazole-4-carbonyl)-2-methylquinazolin-4(3H)-one; Homo sapiens [Xu 2014]
- 3-(2,4-dimethylphenyl)-6-(5-hydroxy-1-methyl-1H-pyrazole-4-carbonyl)-2-methylquinazolin-4(3H)-one; Homo sapiens [Xu 2014]
- 3-(2,6-dimethylphenyl)-1-methyl-6-(2-oxidanyl-6-oxidanylidene-cyclohexen-1-yl)carbonyl-quinazoline-2,4-dione (competitive inhibitor with respect to HPPA with the characteristic of slow binding and lower potency against human enzyme); Arabidopsis thaliana [Lin 2019b]
- 3-(2-bromo-4-methylphenyl)-6-(5-hydroxy-1,3-dimethyl-1H-pyrazole-4-carbonyl)-2-methylquinazolin-4(3H)-one; Homo sapiens [Xu 2014]
- 3-(2-bromo-4-methylphenyl)-6-(5-hydroxy-1-methyl-1H-pyrazole-4-carbonyl)-2-methylquinazolin-4(3H)-one; Homo sapiens [Xu 2014]
- 3-(2-bromophenyl)-6-(5-hydroxy-1-methyl-1H-pyrazole-4-carbonyl)-2-methylquinazolin-4(3H)-one; Homo sapiens [Xu 2014]
- 3-(2-chloro-4-methylphenyl)-6-(5-hydroxy-1,3-dimethyl-1H-pyrazole-4-carbonyl)-2-methylquinazolin-4(3H)-one; Homo sapiens [Xu 2014]
- 3-(2-chloro-4-methylphenyl)-6-(5-hydroxy-1-methyl-1H-pyrazole-4-carbonyl)-2-methylquinazolin-4(3H)-one; Homo sapiens [Xu 2014]
- 3-(2-chlorophenyl)-1-ethyl-6-(2-hydroxy-6-oxocyclohex-1-ene-1-carbonyl)quinazoline-2,4(1H,3H)-dione; Arabidopsis thaliana [Wang 2015b]
- 3-(2-chlorophenyl)-6-(2-hydroxy-4,4-dimethyl-6-oxocyclohex-1-ene-1-carbonyl)-1-methylquinazoline-2,4(1H,3H)-dione; Arabidopsis thaliana [Wang 2015b]
- 3-(2-chlorophenyl)-6-(2-hydroxy-6-oxocyclohex-1-ene-1-carbonyl)-1-methylquinazoline-2,4(1H,3H)-dione; Arabidopsis thaliana [Wang 2015b]
- 3-(2-chlorophenyl)-6-(5-hydroxy-1,3-dimethyl-1H-pyrazole-4-carbonyl)-2-methylquinazolin-4(3H)-one; Homo sapiens [Xu 2014]
- 3-(2-chlorophenyl)-6-(5-hydroxy-1-methyl-1H-pyrazole-4-carbonyl)-2-methylquinazolin-4(3H)-one; Homo sapiens [Xu 2014]
- 3-(2-cyclohexylethyl)-5,5,7,7-tetramethylbenzo[d]isoxazole-4,6(5H,7H)-dione; Arabidopsis thaliana [Dayan 2009]
- 3-(2-fluoro-4-methylphenyl)-6-(5-hydroxy-1,3-dimethyl-1H-pyrazole-4-carbonyl)-2-methylquinazolin-4(3H)-one; Homo sapiens [Xu 2014]
- 3-(2-fluoro-4-methylphenyl)-6-(5-hydroxy-1-methyl-1H-pyrazole-4-carbonyl)-2-methylquinazolin-4(3H)-one; Homo sapiens [Xu 2014]
- 3-(2-fluorophenyl)-6-(5-hydroxy-1,3-dimethyl-1H-pyrazole-4-carbonyl)-2-methylquinazolin-4(3H)-one; Homo sapiens [Xu 2014]
- 3-(2-fluorophenyl)-6-(5-hydroxy-1-methyl-1H-pyrazole-4-carbonyl)-2-methylquinazolin-4(3H)-one; Homo sapiens [Xu 2014]
- 3-(2-hydroxy-5-methyl-6-oxocyclohex-1-ene-1-carbonyl)-8-methylquinoline-2-carbonitrile; Arabidopsis thaliana [Wang 2015a]
- 3-(2-hydroxy-6-oxocyclohex-1-ene-1-carbonyl)-8-methylquinoline-2-carbonitrile; Arabidopsis thaliana [Wang 2015a]
- 3-(2-hydroxyphenyl)propionate (50% inhibition above 10 mM, competitive); Pseudomonas sp. [Lindstedt 1982a]
- 3-(3,4-dichlorophenyl)-6-(5-hydroxy-1-methyl-1H-pyrazole-4-carbonyl)-2-methylquinazolin-4(3H)-one; Homo sapiens [Xu 2014]
- 3-(3-bbromophenyl)-6-(5-hydroxy-1,3-dimethyl-1H-pyrazole-4-carbonyl)-2-methylquinazolin-4(3H)-one; Homo sapiens [Xu 2014]
- 3-(3-bromophenyl)-6-(5-hydroxy-1-methyl-1H-pyrazole-4-carbonyl)-2-methylquinazolin-4(3H)-one; Homo sapiens [Xu 2014]
- 3-(3-chlorophenyl)-6-(2-hydroxy-4,4-dimethyl-6-oxocyclohex-1-ene-1-carbonyl)-1-methylquinazoline-2,4(1H,3H)-dione; Arabidopsis thaliana [Wang 2015b]
- 3-(3-chlorophenyl)-6-(2-hydroxy-6-oxocyclohex-1-ene-1-carbonyl)-1-methylquinazoline-2,4(1H,3H)-dione; Arabidopsis thaliana [Wang 2015b]
- 3-(3-chlorophenyl)-6-(5-hydroxy-1,3-dimethyl-1H-pyrazole-4-carbonyl)-2-methylquinazolin-4(3H)-one; Homo sapiens [Xu 2014]
- 3-(3-chlorophenyl)-6-(5-hydroxy-1-methyl-1H-pyrazole-4-carbonyl)-2-methylquinazolin-4(3H)-one; Homo sapiens [Xu 2014]
- 3-(3-fluorophenyl)-6-(5-hydroxy-1,3-dimethyl-1H-pyrazole-4-carbonyl)-2-methylquinazolin-4(3H)-one; Homo sapiens [Xu 2014]
- 3-(3-fluorophenyl)-6-(5-hydroxy-1-methyl-1H-pyrazole-4-carbonyl)-2-methylquinazolin-4(3H)-one; Homo sapiens [Xu 2014]
- 3-(4-bromophenyl)-6-(5-hydroxy-1,3-dimethyl-1H-pyrazole-4-carbonyl)-2-methylquinazolin-4(3H)-one; Homo sapiens [Xu 2014]
- 3-(4-bromophenyl)-6-(5-hydroxy-1-methyl-1H-pyrazole-4-carbonyl)-2-methylquinazolin-4(3H)-one; Homo sapiens [Xu 2014]
- 3-(4-chloro-2-methylphenyl)-6-(5-hydroxy-1,3-dimethyl-1H-pyrazole-4-carbonyl)-2-methylquinazolin-4(3H)-one; Homo sapiens [Xu 2014]
- 3-(4-chloro-2-methylphenyl)-6-(5-hydroxy-1-methyl-1H-pyrazole-4-carbonyl)-2-methylquinazolin-4(3H)-one; Homo sapiens [Xu 2014]
- 3-(4-chlorophenyl)-6-(2-hydroxy-4,4-dimethyl-6-oxocyclohex-1-ene-1-carbonyl)-1-methylquinazoline-2,4(1H,3H)-dione; Arabidopsis thaliana [Wang 2015b]
- 3-(4-chlorophenyl)-6-(2-hydroxy-6-oxocyclohex-1-ene-1-carbonyl)-1-methylquinazoline-2,4(1H,3H)-dione; Arabidopsis thaliana [Wang 2015b]
- 3-(4-chlorophenyl)-6-(5-hydroxy-1,3-dimethyl-1H-pyrazole-4-carbonyl)-2-methylquinazolin-4(3H)-one; Homo sapiens [Xu 2014]
- 3-(4-chlorophenyl)-6-(5-hydroxy-1-methyl-1H-pyrazole-4-carbonyl)-2-methylquinazolin-4(3H)-one; Homo sapiens [Xu 2014]
- 3-(4-fluoro-2-methylphenyl)-6-(5-hydroxy-1,3-dimethyl-1H-pyrazole-4-carbonyl)-2-methylquinazolin-4(3H)-one; Homo sapiens [Xu 2014]
- 3-(4-fluoro-2-methylphenyl)-6-(5-hydroxy-1-methyl-1H-pyrazole-4-carbonyl)-2-methylquinazolin-4(3H)-one; Homo sapiens [Xu 2014]
- 3-(4-fluorophenyl)-6-(5-hydroxy-1,3-dimethyl-1H-pyrazole-4-carbonyl)-2-methylquinazolin-4(3H)-one; Homo sapiens [Xu 2014]
- 3-(4-fluorophenyl)-6-(5-hydroxy-1-methyl-1H-pyrazole-4-carbonyl)-2-methylquinazolin-4(3H)-one; Homo sapiens [Xu 2014]
- 3-(furan-2-ylcarbonyl)-1,3-oxazolidin-2-one; Arabidopsis thaliana [Fu 2019]
- 3-(furan-2-ylcarbonyl)-1,3-thiazolidin-2-one; Arabidopsis thaliana [Fu 2019]
- 3-[(5-methyl-3-phenyl-1,2-oxazol-4-yl)carbonyl]-1,3-oxazolidin-2-one; Arabidopsis thaliana [Fu 2019]
- 3-[(5-methyl-3-phenyl-1,2-oxazol-4-yl)carbonyl]-1,3-thiazolidin-2-one; Arabidopsis thaliana [Fu 2019]
- 3-[2-chloro-4-(methanesulfonyl)benzoyl]-1,3-oxazolidin-2-one (compound forms a stable bidentate interaction with the active center CoII chelation. The benzene ring is sandwiched by the phenyl rings of residues Phe381 and Phe424. The compound shows good herbicidal activities against tested weeds Echinochloa crus-galli and Abutilon juncea); Arabidopsis thaliana [Fu 2019]
- 3-[[3-(2,6-dichlorophenyl)-5-methyl-1,2-oxazol-4-yl]carbonyl]-1,3-oxazolidin-2-one; Arabidopsis thaliana [Fu 2019]
- 3-[[3-(2,6-dichlorophenyl)-5-methyl-1,2-oxazol-4-yl]carbonyl]-1,3-thiazolidin-2-one; Arabidopsis thaliana [Fu 2019]
- 3-[[3-(2-chloro-6-fluorophenyl)-5-methyl-1,2-oxazol-4-yl]carbonyl]-1,3-oxazolidin-2-one; Arabidopsis thaliana [Fu 2019]
- 3-[[3-(2-chloro-6-fluorophenyl)-5-methyl-1,2-oxazol-4-yl]carbonyl]-1,3-thiazolidin-2-one; Arabidopsis thaliana [Fu 2019]
- 3-[[3-(2-chlorophenyl)-5-methyl-1,2-oxazol-4-yl]carbonyl]-1,3-oxazolidin-2-one; Arabidopsis thaliana [Fu 2019]
- 3-[[3-(2-chlorophenyl)-5-methyl-1,2-oxazol-4-yl]carbonyl]-1,3-thiazolidin-2-one; Arabidopsis thaliana [Fu 2019]
- 3-cyclohexyl-1-(2,4,6-trihydroxy-3-(3-methylbut-2-enyl)phenyl)propan-1-one; Arabidopsis thaliana [Dayan 2009]
- 3-ethyl-5-(5-hydroxy-1,3-dimethyl-1H-pyrazole-4-carbonyl)-1-isopropyl-1H-benzo[d] imidazol-2(3H)-one; Homo sapiens [Xu 2015]
- 3-ethyl-5-(5-hydroxy-1,3-dimethyl-1H-pyrazole-4-carbonyl)-1-propyl-1H-benzo[d] imidazol-2(3H)-one; Homo sapiens [Xu 2015]
- 3-ethyl-5-(5-hydroxy-1-methyl-1H-pyrazole-4-carbonyl)-1-isopropyl-1H-benzo[d] imidazol-2(3H)-one; Homo sapiens [Xu 2015]
- 3-ethyl-5-(5-hydroxy-1-methyl-1H-pyrazole-4-carbonyl)-1-propyl-1H-benzo[d] imidazol-2(3H)-one; Homo sapiens [Xu 2015]
- 3-hydroxy-2-(2,5,8-trimethylquinoline-3-carbonyl)cyclohex-2-en-1-one; Arabidopsis thaliana [Wang 2015a]
- 3-hydroxy-2-(2-methoxy-5,6-dimethylquinoline-3-carbonyl)-6,6-dimethylcyclohex-2-en-1-one; Arabidopsis thaliana [Wang 2015a]
- 3-hydroxy-2-(2-methoxy-5,7-dimethylquinoline-3-carbonyl)-6,6-dimethylcyclohex-2-en-1-one; Arabidopsis thaliana [Wang 2015a]
- 3-hydroxy-2-(2-methoxy-5,8-dimethylquinoline-3-carbonyl)-6,6-dimethylcyclohex-2-en-1-one; Arabidopsis thaliana [Wang 2015a]
- 3-hydroxy-2-(2-methoxy-5-methylquinoline-3-carbonyl)cyclohex-2-en-1-one; Arabidopsis thaliana [Wang 2015a]
- 3-hydroxy-2-(2-methoxy-6-methylquinoline-3-carbonyl)-5,5-dimethylcyclohex-2-en-1-one; Arabidopsis thaliana [Wang 2015a]
- 3-hydroxy-2-(2-methoxy-6-methylquinoline-3-carbonyl)-6,6-dimethylcyclohex-2-en-1-one; Arabidopsis thaliana [Wang 2015a]
- 3-hydroxy-2-(2-methoxy-6-methylquinoline-3-carbonyl)-6-methylcyclohex-2-en-1-one; Arabidopsis thaliana [Wang 2015a]
- 3-hydroxy-2-(2-methoxy-6-methylquinoline-3-carbonyl)cyclohex-2-en-1-one; Arabidopsis thaliana [Wang 2015a]
- 3-hydroxy-2-(2-methoxy-7-methylquinoline-3-carbonyl)cyclohex-2-en-1-one; Arabidopsis thaliana [Wang 2015a]
- 3-hydroxy-2-(2-methoxy-7-sulfanylquinoline-3-carbonyl)-6,6-dimethylcyclohex-2-en-1-one; Arabidopsis thaliana [Wang 2015a]
- 3-hydroxy-2-(2-methoxyquinoline-3-carbonyl)cyclohex-2-en-1-one; Arabidopsis thaliana [Wang 2015a]
- 3-hydroxy-2-(5-methyl-2-propoxyquinoline-3-carbonyl)cyclohex-2-en-1-one; Arabidopsis thaliana [Wang 2015a]
- 3-hydroxy-2-(phenoxyacetyl)cyclohex-2-en-1-one; Arabidopsis thaliana [Wang 2016]
- 3-hydroxy-2-(quinoline-3-carbonyl)cyclohex-2-en-1-one; Arabidopsis thaliana [Wang 2015a]
- 3-hydroxy-2-[(2,4,6-trichlorophenoxy)acetyl]cyclohex-2-en-1-one; Arabidopsis thaliana [Wang 2016]
- 3-hydroxy-2-[(2-methyl-4-nitrophenoxy)acetyl]cyclohex-2-en-1-one; Arabidopsis thaliana [Wang 2016]
- 3-hydroxy-2-[(2-methylphenoxy)acetyl]cyclohex-2-en-1-one; Arabidopsis thaliana [Wang 2016]
- 3-hydroxy-2-[(2-nitrophenoxy)acetyl]cyclohex-2-en-1-one; Arabidopsis thaliana [Wang 2016]
- 3-hydroxy-2-[(3-methylphenoxy)acetyl]cyclohex-2-en-1-one; Arabidopsis thaliana [Wang 2016]
- 3-hydroxy-2-[(4-methoxyphenoxy)acetyl]cyclohex-2-en-1-one; Arabidopsis thaliana [Wang 2016]
- 3-hydroxy-2-[(4-methyl-2-nitrophenoxy)acetyl]cyclohex-2-en-1-one; Arabidopsis thaliana [Wang 2016]
- 3-hydroxy-2-[(4-methylphenoxy)acetyl]cyclohex-2-en-1-one; Arabidopsis thaliana [Wang 2016]
- 3-hydroxy-2-[(pentafluorophenoxy)acetyl]cyclohex-2-en-1-one; Arabidopsis thaliana [Wang 2016]
- 3-hydroxy-2-[2-methoxy-5-(propan-2-yl)quinoline-3-carbonyl]-6,6-dimethylcyclohex-2-en-1-one; Arabidopsis thaliana [Wang 2015a]
- 3-hydroxy-2-[2-methoxy-6-(methylsulfanyl)quinoline-3-carbonyl]-6,6-dimethylcyclohex-2-en-1-one; Arabidopsis thaliana [Wang 2015a]
- 3-hydroxy-2-[2-methoxy-6-(propan-2-yl)quinoline-3-carbonyl]-6,6-dimethylcyclohex-2-en-1-one; Arabidopsis thaliana [Wang 2015a]
- 3-hydroxy-2-[3-[(4-isopropylphenyl)methoxy]-2-nitrobenzoyl]cyclohex-2-en-1-one; Homo sapiens [Ndikuryayo 2019]
- 3-hydroxy-2-[3-[(4-methylphenyl)methoxy]-2-nitrobenzoyl]cyclohex-2-en-1-one; Homo sapiens [Ndikuryayo 2019]
- 3-hydroxy-2-[8-methyl-2-(trifluoromethyl)quinoline-3-carbonyl]cyclohex-2-en-1-one; Arabidopsis thaliana [Wang 2015a]
- 3-hydroxy-2-[[(naphthalen-1-yl)oxy]acetyl]cyclohex-2-en-1-one; Arabidopsis thaliana [Wang 2016]
- 3-hydroxy-2-[[(naphthalen-2-yl)oxy]acetyl]cyclohex-2-en-1-one; Arabidopsis thaliana [Wang 2016]
- 3-hydroxy-2-[[2-(methylsulfanyl)phenoxy]acetyl]cyclohex-2-en-1-one; Arabidopsis thaliana [Wang 2016]
- 3-hydroxy-2-[[2-(trifluoromethyl)phenoxy]acetyl]cyclohex-2-en-1-one; Arabidopsis thaliana [Wang 2016]
- 3-hydroxy-2-[[3-(trifluoromethyl)phenoxy]acetyl]cyclohex-2-en-1-one; Arabidopsis thaliana [Wang 2016]
- 3-hydroxy-2-[[4-(methanesulfonyl)phenoxy]acetyl]-5-methylcyclohex-2-en-1-one; Arabidopsis thaliana [Wang 2016]
- 3-hydroxy-2-[[4-(methanesulfonyl)phenoxy]acetyl]cyclohex-2-en-1-one; Arabidopsis thaliana [Wang 2016]

References:
[Fellmann 1987] Fellmann, J.H. 4-Hydroxyphenylpyruvate dioxygenase from avian liver (1987), Methods Enzymol., 142, 148-154.
[Pascal 1985] Pascal, R.A.; Oliver, M.A.; Chen, Y.C.J. Alternate substrates and inhibitors of bacterial 4-hydroxyphenylpyruvate dioxygenase (1985), Biochemistry, 24, 3158-3165.
[Rundgren 1983] Rundgren, M. Some kinetic properties of 4-hydroxyphenylpyruvate dioxygenase from Pseudomonas sp. strain P.J. 874 (1983), Eur. J. Biochem., 133, 657-663.
[Lindstedt 1982a] Lindstedt, S.; Rundgren, M. Blue color, metal content, and substrate binding in 4-hydroxyphenylpyruvate dioxygenase from Pseudomonas sp. strain P. J. 874 (1982), J. Biol. Chem., 257, 11922-11931.
[Lindstedt 1982b] Lindstedt, S.; Rundgren, M. Inhibition of 4-hydroxyphenylpyruvate dioxygenase from Pseudomonas sp. strain P.J. 874 the enol tautomer of the substrate (1982), Biochim. Biophys. Acta, 704, 66-74.
[Lin 2002] Lin, Y.L.; Huang, J.L.; Wu, C.S.; Liu, H.G.; Yang, D.Y. Design, synthesis, and evaluation of postulated transient intermediate and substrate analogues as inhibitors of 4-hydroxyphenylpyruvate dioxygenase (2002), Bioorg. Med. Chem. Lett., 12, 1709-1713.
[Lindblad 1977] Lindblad, B.; Lindstedt, G.; Lindstedt, S.; Rundgren, M. Purification and some properties of human 4-hydroxyphenylpyruvate dioxygenase (I) (1977), J. Biol. Chem., 252, 5073-5084.
[Rundgren 1977b] Rundgren, M. Steady state kinetics of 4-hydroxyphenylpyruvate dioxygenase from human liver (III) (1977), J. Biol. Chem., 252, 5094-5099.
[Lindstedt 1977] Lindstedt, S.; Odelhoeg, B.; Rundgren, M. Purification and some properties of 4-hydroxyphenylpyruvate dioxygenase from Pseudomonas sp. P. J. 874 (1977), Biochemistry, 16, 3369-3377.
[Garcia 1997] Garcia, I.; Rodgers, M.; Lenne, C.; Rolland, A.; Sailland, A.; Matringe, M. Subcellular localization and purification of a p-hydroxyphenylpyruvate dioxygenase from cultured carrot cells and characterization of the corresponding cDNA (1997), Biochem. J., 325, 761-769.
[Barta 1996] Barta, I.C.; Boeger, P. Purification and characterization of 4-hydroxyphenylpyruvate dioxygenase from maize (1996), Pestic. Sci., 48, 109-116.
[Forbes 1994] Forbes, B.J.R.; Hamilton, G.A. Mechanism and mechanism-based inactivation of 4-hydroxyphenylpyruvate dioxygenase (1994), Bioorg. Chem., 22, 343-361.
[Ellis 1996] Ellis, M.K.; Whitfield, A.C.; Gowans, L.A.; Auton, T.R.; Provan, W.M.; Lock, E.A.; Lee, D.L.; Smith, L.L. Characterization of the interaction of 2-[2-nitro-4-(trifluoromethyl)benzoyl]-4,4,6,6-tetramethylcyclohexane-1,3,5-trione with rat hepatic 4-hydroxyphenylpyruvate dioxygenase (1996), Chem. Res. Toxicol., 9, 24-27.
[Ellis 1995] Ellis, M.K.; Whitfield, A.C.; Gowans, L.A.; Auton, T.R.; Provan, W.M.; Lock, E.A.; Smith, L.L. Inhibition of 4-hydroxyphenylpyruvate dioxygenase by 2-(2-nitro-4-trifluoromethylbenzoyl)-cyclohexane-1,3-dione and 2-(2-chloro-4-methanesulfonylbenzoyl)-cyclohexane-1,3-dione (1995), Toxicol. Appl. Pharmacol., 133, 12-19.
[Kavana 2003] Kavana, M.; Moran, G.R. Interaction of (4-hydroxyphenyl)pyruvate dioxygenase with the specific inhibitor 2-[2-nitro-4-(trifluoromethyl)benzoyl]-1,3-cyclohexanedione (2003), Biochemistry, 42, 10238-10245.
[Yang 2004] Yang, C.; Pflugrath, J.W.; Camper, D.L.; Foster, M.L.; Pernich, D.J.; Walsh, T.A. Structural basis for herbicidal inhibitor selectivity revealed by comparison of crystal structures of plant and mammalian 4-hydroxyphenylpyruvate dioxygenases (2004), Biochemistry, 43, 10414-10423.
[Brownlee 2004] Brownlee, J.M.; Johnson-Winters, K.; Harrison, D.H.; Moran, G.R. Structure of the ferrous form of (4-hydroxyphenyl)pyruvate dioxygenase from Streptomyces avermitilis in complex with the therapeutic herbicide, NTBC (2004), Biochemistry, 43, 6370-6377.
[Purpero 2006] Purpero, V.M.; Moran, G.R. Catalytic, noncatalytic, and inhibitory phenomena: kinetic analysis of (4-hydroxyphenyl)pyruvate dioxygenase from Arabidopsis thaliana (2006), Biochemistry, 45, 6044-6055.
[Molchanov 2009] Molchanov, S.; Gryff-Keller, A. Inhibition of 4-hydroxyphenylpyruvate dioxygenase by 2-[2-nitro-4-(trifluoromethyl)benzoyl]-1,3-cyclohexanedione (2009), Acta Biochim. Pol., 56, 447-454.
[He 2009] He, P.; Moran, G.R. We two alone will sing: the two-substrate alpha-keto acid-dependent oxygenases (2009), Curr. Opin. Chem. Biol., 13, 436-443.
[Turick 2009] Turick, C.E.; Beliaev, A.S.; Zakrajsek, B.A.; Reardon, C.L.; Lowy, D.A.; Poppy, T.E.; Maloney, A.; Ekechukwu, A.A. The role of 4-hydroxyphenylpyruvate dioxygenase in enhancement of solid-phase electron transfer by Shewanella oneidensis MR-1 (2009), FEMS Microbiol. Ecol., 68, 223-225.
[Dayan 2009] Dayan, F.E.; Singh, N.; McCurdy, C.R.; Godfrey, C.A.; Larsen, L.; Weavers, R.T.; Van Klink, J.W.; Perry, N.B. Beta-triketone inhibitors of plant p-hydroxyphenylpyruvate dioxygenase: modeling and comparative molecular field analysis of their interactions (2009), J. Agric. Food Chem., 57, 5194-5200.
[Frick 2014] Frick, E.; Spatzal, T.; Gerhardt, S.; Krämer, A.; Einsle, O.; Hüttel, W. Structural and functional characterization of 4-hydroxyphenylpyruvate dioxygenase from the thermoacidophilic archaeon Picrophilus torridus (2014), Extremophiles, 18, 641-651.
[Rocaboy-Faquet 2014] Rocaboy-Faquet, E.; Noguer, T.; Romdhane, S.; Bertrand, C.; Dayan, F.E.; Barthelmebs, L. Novel bacterial bioassay for a high-throughput screening of 4-hydroxyphenylpyruvate dioxygenase inhibitors (2014), Appl. Microbiol. Biotechnol., 98, 7243-7252 .
[Moran 2014] Moran, G. 4-Hydroxyphenylpyruvate dioxygenase and hydroxymandelate synthase exemplars of the alpha-keto acid dependent oxygenases (2014), Arch. Biochem. Biophys., 544, 58-68 .
[Xu 2014] Xu, Y.L.; Lin, H.Y.; Cao, R.J.; Ming, Z.Z.; Yang, W.C.; Yang, G.F. Pyrazolone-quinazolone hybrids a novel class of human 4-hydroxyphenylpyruvate dioxygenase inhibitors (2014), Bioorg. Med. Chem., 22, 5194-5211 .
[Xu 2015] Xu, Y.L.; Lin, H.Y.; Ruan, X.; Yang, S.G.; Hao, G.F.; Yang, W.C.; Yang, G.F. Synthesis and bioevaluation of pyrazole-benzimidazolone hybrids as novel human 4-hydroxyphenylpyruvate dioxygenase inhibitors (2015), Eur. J. Med. Chem., 92, 427-438 .
[Wang 2015a] Wang, D.W.; Lin, H.Y.; Cao, R.J.; Chen, T.; Wu, F.X.; Hao, G.F.; Chen, Q.; Yang, W.C.; Yang, G.F. Synthesis and herbicidal activity of triketone-quinoline hybrids as novel 4-hydroxyphenylpyruvate dioxygenase inhibitors (2015), J. Agric. Food Chem., 63, 5587-5596 .
[Wang 2016] Wang, D.W.; Lin, H.Y.; He, B.; Wu, F.X.; Chen, T.; Chen, Q.; Yang, W.C.; Yang, G.F. An efficient one-pot synthesis of 2-(aryloxyacetyl)cyclohexane-1,3-diones as herbicidal 4-hydroxyphenylpyruvate dioxygenase inhibitors (2016), J. Agric. Food Chem., 64, 8986-8993 .
[Silva 2015] Silva, T.; Dos Santos Pires, M.; De Castro, A.; Da Cunha, E.; Caetano, M.; Ramalho, T. Molecular insight into the inhibition mechanism of plant and rat 4-hydroxyphenylpyruvate dioxygenase by molecular docking and DFT calculations (2015), Med. Chem. Res., 24, 3958-3971 .
[Wang 2015b] Wang, D.W.; Lin, H.Y.; Cao, R.J.; Ming, Z.Z.; Chen, T.; Hao, G.F.; Yang, W.C.; Yang, G.F. Design, synthesis and herbicidal activity of novel quinazoline-2,4-diones as 4-hydroxyphenylpyruvate dioxygenase inhibitors (2015), Pest Manag. Sci., 71, 1122-1132 .
[Ndikuryayo 2019] Ndikuryayo, F.; Kang, W.M.; Wu, F.X.; Yang, W.C.; Yang, G.F. Hydrophobicity-oriented drug design (HODD) of new human 4-hydroxyphenylpyruvate dioxygenase inhibitors (2019), Eur. J. Med. Chem., 166, 22-31 .
[BRENDA reference 764949] BRENDA reference 764949 
[Fu 2019] Fu, Y.; Zhang, D.; Zhang, S.Q.; Liu, Y.X.; Guo, Y.Y.; Wang, M.X.; Gao, S.; Zhao, L.X.; Ye, F. Discovery of N-aroyl diketone/triketone derivatives as novel 4-hydroxyphenylpyruvate dioxygenase inhibiting-based herbicides (2019), J. Agric. Food Chem., 67, 11839-11847 .
[Liu 2020] Liu, B.; Peng, Q.; Sheng, M.; Ni, H.; Xiao, X.; Tao, Q.; He, Q.; He, J. Isolation and characterization of a topramezone-resistant 4-hydroxyphenylpyruvate dioxygenase from Sphingobium sp. TPM-19 (2020), J. Agric. Food Chem., 68, 1022-1029 .
[Lin 2019b] Lin, H.; Chen, X.; Chen, J.; Wang, D.; Wu, F.; Lin, S.; Zhan, C.; Wu, J.; Yang, W.; Yang, G. Crystal structure of 4-hydroxyphenylpyruvate dioxygenase in complex with substrate reveals a new starting point for herbicide discovery (2019), Research (Wash. D.C.), 2019, 2602414 .